Drug group: Anti-influenza virus agent
KEGG drug group DG03029

Class:
  Antiviral

Members:
  Neuraminidase inhibitor
  DG00664  Zanamivir
  D00902  Zanamivir (USP/INN)  <US>
  D01937  Zanamivir hydrate (JAN)  <JP>
  DG00665  Oseltamivir
  D08306  Oseltamivir (INN)
  D00900  Oseltamivir phosphate (JAN/USP)  <JP/US>
  D03829  Peramivir (USAN/INN); Peramivir hydrate (JAN)  <JP/US>
  DG01201  Laninamivir
  D09410  Laninamivir (INN)
  D09547  Laninamivir octanoate hydrate (JAN)  <JP>
  Baloxavir
  D11278  Baloxavir (USAN)
  D11021  Baloxavir marboxil (JAN/USAN/INN)  <JP/US>
  D09537  Favipiravir (JAN/USAN/INN)  <JP>
  Viral uncoating inhibitor
  DG00650  Rimantadine
  D08483  Rimantadine (INN)
  D00901  Rimantadine hydrochloride (USP)  <US>
  DG00860  Amantadine
  D07441  Amantadine (INN)
  D00777  Amantadine hydrochloride (JP19/USP)  <JP/US>
